SynGO synapse annotation of Traf6
GO-CAM causal activity model. Organism: Rattus norvegicus.
Rationale: Fig. S3A shows partial colocalization of Traf6 with the postsynaptic marker PSD-95. Fig. 3A immunoblots show the presence of Traf6 in synaptosomes, synaptic membranes and the synaptic junction protein fraction (PSD fraction). The paper further shows an interaction between both proteins. "In vitro ubiquitination assays using purified proteins showed that TRAF6, in conjunction with Ubc13/Uev1A, effectively delivered the ubiquitin moieties to PSD-95, which did not occur when TRAF6, UbK63, Ubc13, Uev1A, or PSD-95 was omitted from the reaction mix (Fig. 3E)." "Knockdown of endogenous TRAF6 markedly decreased PSD-95 enrichment at spines and the spine/shaft ratio (Fig. 5D and E).". Experimental description: "Low- (4 × 104), mid- (4 × 105), and high-density (1 × 106) hippocampal neurons were prepared from E18 rat embryos or mouse PSD-95 WT or KO embryos or P1 pups...", p. SI materials and methods; Ma et al. 10.1073/pnas.1620153114 page 1 of 12 antibody: anti-TRAF6 (Abcam, ab33915)

Annotated activities:
1. activity of Traf6 [cell fractionation, cell-based assay, confocal microscopy, immunodetection assay, qualitative western immunoblotting: PMID 28973854]
   occurs in: postsynapse (part of glutamatergic synapse (part of hippocampal formation)) [PMID 28973854]

Gene products: Traf6